bisabolene biosynthesis (engineered)

Source: MetaCyc pathway diagram

Identifier: PWY-7102

Processes:
1. IPP <=> DMAPP
   catalysed by: isopentenyl diphosphate isomerase; Fni; Idi (needs or is activated by Mg2+, Zn2+) (inhibited by bromohydrin of isopentenyl pyrophosphate, iodoacetamide); Idi1 [cytoplasm]; isopentenyl pyrophosphate isomerase [chromoplast]; isopentenyl-diphosphate delta-isomerase 2 [peroxisome]; isopentenyl-diphosphate delta-isomerase 1 [peroxisome] (needs or is activated by Mg2+ [peroxisome])
2. DMAPP + IPP <=> diphosphate + geranyl diphosphate
   catalysed by: farnesyl diphosphate synthase; geranyl diphosphate synthase / myrcene synthase; Erg20; IspA (needs or is activated by Mg2+) (inhibited by iodoacetamide); farnesyl pyrophosphate synthase; geranylgeranyl diphosphate synthase; GPPS (geranyl pyrophosphate synthase, small subunit, geranyl pyrophosphate synthase, large subunit) (inhibited by zoledronate, pamidronate, alendronate, risedronate, minodronate, herbicide 14A); geranylpyrophosphate synthase [chloroplast]; stellata-2,6,19-triene synthase; IdsA (needs or is activated by Mg2+, Mn2+); geranyl diphosphate synthase; E-farnesyl diphosphate synthase; ω,E,E-farnesyl diphosphate synthase / dimethylallyltranstransferase; geranyl diphosphate synthase (GPPS.SSU, GPPS.LSU)
3. geranyl diphosphate + IPP <=> (2E,6E)-farnesyl diphosphate + diphosphate
   catalysed by: E-farnesyl diphosphate synthase; Rv3398c; farnesyl diphosphate synthase; ω,E,E-farnesyl diphosphate synthase / dimethylallyltranstransferase; Erg20; phomopsene synthase; stellata-2,6,19-triene synthase; IdsA (needs or is activated by Mn2+, Mg2+); geranylgeranyl diphosphate synthase; ω,E,E-farnesyl diphosphate synthase; IspA (needs or is activated by Mg2+) (inhibited by iodoacetamide)
4. (2E,6E)-farnesyl diphosphate => (S)-β-bisabolene + diphosphate
   catalysed by: δ-selinene synthase; santalene synthase; sesquiterpene synthase; (S)-β-macrocarpene synthase; γ-humulene synthase
5. (2E,6E)-farnesyl diphosphate => (E) γ-bisabolene + diphosphate
   catalysed by: β-curcumene synthase; γ-humulene synthase; (E)-γ-bisabolene synthase
6. (2E,6E)-farnesyl diphosphate => diphosphate + (E)-α-bisabolene
   catalysed by: γ-humulene synthase; (E)-α-bisabolene synthase
